MNXR165982: dihydrolipoyllysine-residue (2-methylpropanoyl)transferase

Reaction: N(6)-[(R)-dihydrolipoyl]-L-lysyl-[protein] + 2-methylpropanoyl-CoA = N(6)-[(R)-S(8)-2-methylpropanoyldihydrolipoyl]-L-lysyl-[protein] + CoA
Not balanced or not checked.
EC numbers: 2.3.1.168 (dihydrolipoyllysine-residue (2-methylpropanoyl)transferase)

The same reaction in each source database:
- Rhea 18865: N(6)-[(R)-dihydrolipoyl]-L-lysyl-[protein] + 2-methylpropanoyl-CoA = N(6)-[(R)-S(8)-2-methylpropanoyldihydrolipoyl]-L-lysyl-[protein] + CoA
